Organism: Homo sapiens
Source: CORUM
Cell line: HeLa cells
Purification: anti bait coimmunoprecipitation; anti tag coimmunoprecipitation; chromatin immunoprecipitation assay
Reference: PMID 16109376

Subunits (3):
- BRD4 (bromodomain containing 4): Bromodomain-containing protein 4
- CCNT1 (cyclin T1): Cyclin-T1
- CDK9 (cyclin dependent kinase 9): Cyclin-dependent kinase 9

Complex: BRD4-P-TEFb complex
BRD4 interacts with p-TEFb through its bromodomain. Recruitment of P-TEFb to a promoter was dependent on Brd4 and was enhanced by an increase in chromatin acetylation.
Synonyms: CCNT1-CDK9-BRD4 complex
Functions: nucleus; DNA-templated transcription elongation; RNA polymerase II CTD heptapeptide repeat kinase activity; positive regulation of DNA-templated transcription
